Reaction class: C1x-C2x:*-*:C1y+N1y-C1y+N2y; N1y-N2y:*-*:C1a+C1x+C1y-C1a+C2x+C1y
KEGG reaction class RC03068 (atom-type changes at the reaction centre, the different atoms and the matched atoms)

Substrate-product pairs
- Festuclavine / 6,8-Dimethyl-6,7-didehydroergoline

Reactions
- Festuclavine + NAD+ <=> 6,8-Dimethyl-6,7-didehydroergoline + NADH + H+ (R10163)

Pathways
- Indole alkaloid biosynthesis (rn00901)
- Metabolic pathways (rn01100)
- Biosynthesis of secondary metabolites (rn01110)

Orthologs
- festuclavine dehydrogenase [EC:1.5.1.44] (K19183)
